Schematic model for the mechanism and role of HOGA1 in ccRCC
HOGA1 Suppresses Renal Cell Carcinoma Growth via Inhibiting the Wnt/β‐Catenin Signalling Pathway. Congmin Wang, et al. J Cell Mol Med. 2025 Mar;29(6). PMC11917137, F7

Schematic model for the mechanism and role of HOGA1 in ccRCC. The deletion of HOGA1 in ccRCC fosters the accumulation of HOG and suppresses the expression of GSK‐3β. This suppression results in a reduction in β‐catenin phosphorylation at Thr41, Ser33 and Ser37, thereby increasing β‐catenin accumulation in the Wnt signalling pathway. Consequently, an increased β‐catenin translocates to the nucleus, enhancing the expression of its downstream target genes, c‐Myc and CyclinD1, and ultimately facilitating the growth of ccRCC

Candidate Homo sapiens genes, from OCR of the figure and alias matching: HOGA1, CTNNB1, CCND1
